Ligand: metoclopramide
Type: synthetic organic, approved drug

Targets:
1. 5-HT3A [HTR3A] (antagonist; pKi 6.0-6.4; human; PMID 11489465, 8818349)
2. 5-HT3AB [HTR3A|HTR3B] (antagonist; pKi 5.7; human; PMID 11489465)
3. 5-HT4 receptor [Htr4] (agonist, full agonist; pKi 6.0; mouse; PMID 8946946)
4. D2 receptor [Drd2] (antagonist; pKi 7.5; mouse; PMID 9808703)